Glycine, serine and threonine metabolis in Acetobacter pomorum
Subsystem of Ankrah2021 - Genome scale metabolic model of Drosophila gut microbe Acetobacter pomorum (BioModels MODEL2002040003), a genome-scale metabolic model of Acetobacter pomorum. It holds 2 reactions and 5 genes.

reaction | equation | compartment | EC | gene rule | PMID
Choline dehydrogenase | Choline + NAD+ => Betaine aldehyde + H+ + NADH | cytoplasm | 1.1.1.1 | ApDm4_1863 or ApDm4_2068 or ApDm4_1179 or ApDm4_0494 | -
Glycine oxidase | Glycine + H2O + O2 => Glyoxylate + Hydrogen peroxide + Ammonium | cytoplasm | 1.4.3.19 | ApDm4_0719 | -

Genes: ApDm4_1863, ApDm4_2068, ApDm4_1179, ApDm4_0494, ApDm4_0719